VS-5584
Type: synthetic organic

Targets:
1. mechanistic target of rapamycin kinase [MTOR] (inhibitor, inhibition, selective; pIC50 7.4; human; PMID 23270925)
2. phosphatidylinositol-4,5-bisphosphate 3-kinase catalytic subunit alpha [PIK3CA] (inhibitor, inhibition, selective; pIC50 7.8; human; PMID 23270925)
3. phosphatidylinositol-4,5-bisphosphate 3-kinase catalytic subunit beta [PIK3CB] (inhibitor, inhibition, selective; pIC50 7.2; human; PMID 23270925)
4. phosphatidylinositol-4,5-bisphosphate 3-kinase catalytic subunit delta [PIK3CD] (inhibitor, inhibition, selective; pIC50 7.4; human; PMID 23270925)
5. phosphatidylinositol-4,5-bisphosphate 3-kinase catalytic subunit gamma [PIK3CG] (inhibitor, inhibition, selective; pIC50 7.6; human; PMID 23270925)